Pathway figure: Copper-induced cell death
Paper: The molecular mechanism and therapeutic landscape of copper and cuproptosis in cancer. Ziyu Guo, et al. Signal Transduct Target Ther. 2025;10(NA). PMC12062509, F4
Candidate Homo sapiens genes, from OCR of the figure and alias matching: SLC31A1, ERN1, XBP1, BAX, BAK1, AIFM1, NLRP3, ATP7A, SLC7A11, RIPK1, GSDMD, RIPK3, MLKL, TLR4, GPX4, TAX1BP1, MTOR, TFEB, ATG5, ULK1

Caption: Mechanisms of copper-induced cell death. a Copper induces apoptosis primarily through the induction of ROS, DNA damage, and proteasome inhibition. Additionally, Copper induces TP53-dependent apoptosis by activating the transcription of TP53 target genes, while also triggering TP53-independent apoptosis through the inhibition of ribosomal synthesis and the induction of nucleolar stress. b Copper promotes pyroptosis by inducing ROS production and ER stress, resulting in NLRP3 inflammasome formation and membrane pore creation via GSDMD activation. c Copper toxicity activates the TLR4/NF-κB signaling pathway through oxidative stress, resulting in the phosphorylation and oligomerization of RIPK3 and MLKL, thereby triggering necroptosis. d Copper induces intracellular ROS through Fenton-like reactions and mitochondrial damage, leading to lipid peroxidation. It also binds to and induces the oligomerization of GPX4, promoting its autophagic degradation via the receptor TAXIBP1. e Copper initiates autophagy by activating AMPK, inhibiting mTOR, or directly binding to ULK1/2 kinases. Copper-mediated upregulation of autophagic genes and activation of the transcription factor TFEB contribute to the formation of autophagosomes and autolysosomes, which further promoting autophagy-dependent cell death. Created by BioRender. Abbreviations: ROS reactive oxygen species, ER endoplasmic reticulum, NLRP3 nod-like receptor family pyrin domain containing 3, GFDMD gasdermin D, TLR4 toll-like receptor 4, RIPK3 receptor-interacting protein kinase 3, MLKL mixed lineage kinase domain-like protein, GPX4 glutathione peroxidase 4, TAXIBP1 Tax1-binding protein 1, AMPK adenosine monophosphate-activated protein kinase, mTOR mammalian target of rapamycin, TFEB transcription factor EB
